microRNA: hsa-miR-671-5p
Species: Homo sapiens
Database: miRTarBase
Content: experimentally tested microRNA to target interactions; genes are those of the organism named

Repressed targets with strong evidence (2):
- CDR1 (cerebellar degeneration related 1): Luciferase reporter assay, Microarray, Northern blot, qRT-PCR; PMID 21964070
- FOXM1 (forkhead box M1): Immunofluorescence, Luciferase reporter assay, qRT-PCR, Western blot; PMID 26588055

Weak evidence from CLASH, PMID 23622248 (45):
OXA1L, POR, MOSPD3, SLC7A5, HMGA1, CHPF2, CRTC3, C17orf58, COA4, FBRS, CDC123, CRLF3, BAZ2A, PRR14L, U2AF2, LRRN2, UBE2C, AGO2, XRCC6, GPI, METTL23, HJURP, HDAC1, USP21, RPL23A,
NRSN2, INPPL1, NACA, CEP85, RPL3, CAPN15, OGT, HNRNPUL1, RREB1, ATP2A2, SSPOP, MEPCE, NDUFA3, LCT, H2AC18, ZFP36L2, R3HDM2, LGALS3BP, SLC7A1, TXNRD2

Weak evidence from HITS-CLIP, PMID 19536157 (6):
ARL6IP4, DNAJC11, ICOSLG, KIF6, PAX1, TMEM151A

Weak evidence from HITS-CLIP, PMID 23313552 (7):
ATP1B3, ANGEL1, CTNNBIP1, ABHD14A-ACY1, NR4A3, UBE2Z, ACY1

Weak evidence from HITS-CLIP, PMID 23824327 (11):
C8orf82, EPB41, FBXO36, GJD2, MYH9, PSMB2, SMUG1, SOX17, SPATA13, TRPM6, ZNF442

Weak evidence from HITS-CLIP, PMID 27418678 (1):
- RAB3IP (RAB3A interacting protein)

Weak evidence from HITS-CLIP, PMID 28735896 (3):
- CYP46A1 (cytochrome P450 family 46 subfamily A member 1)
- MARVELD1 (MARVEL domain containing 1)
- NCS1 (neuronal calcium sensor 1)

Weak evidence from Immunohistochemistry, qRT-PCR, PMID 24327545 (1):
SMARCB1

Weak evidence from PAR-CLIP, PMID 20371350 (21):
- CORO1C (coronin 1C)
- PODXL (podocalyxin like)
- FOXO3 (forkhead box O3)
- PPP2CA (protein phosphatase 2 catalytic subunit alpha)
- ZNF678 (zinc finger protein 678)
- ZNF391 (zinc finger protein 391)
- NUP50 (nucleoporin 50)
- ENTPD1 (ectonucleoside triphosphate diphosphohydrolase 1)
- LIN7C (lin-7 cell polarity scaffold C)
- CDK2AP2 (cyclin dependent kinase 2 associated protein 2)
- GSKIP (GSK3B interacting protein)
- AGO4 (argonaute RISC component 4)
- TSN (translin)
- RTN3 (reticulon 3)
- GRWD1 (glutamate rich WD repeat containing 1)
- KRAS (KRas proto-oncogene, GTPase)
- PTBP1 (polypyrimidine tract binding protein 1)
- CPNE2 (copine 2)
- DCAF17 (DDB1 and CUL4 associated factor 17)
- HRH2 (histamine receptor H2)
- C11orf24 (chromosome 11 open reading frame 24)

Weak evidence from PAR-CLIP, PMID 21572407 (2):
TRIM2, ZNF224

Weak evidence from PAR-CLIP, PMID 22012620 (8):
- ZNF853 (zinc finger protein 853)
- MPZL3 (myelin protein zero like 3)
- EPHX4 (epoxide hydrolase 4)
- MTCL3 (MTCL family member 3)
- MKKS (MKKS centrosomal shuttling protein)
- MAOB (monoamine oxidase B)
- SOD2 (superoxide dismutase 2)
- ZNF585B (zinc finger protein 585B)

Weak evidence from PAR-CLIP, PMID 22100165 (5):
SEPTIN3 OR2D2 ZNF646 ZBTB4 TAF8

Weak evidence from PAR-CLIP, PMID 23446348 (6):
- ACTR2 (actin related protein 2)
- VGLL4 (vestigial like family member 4)
- BCL2L13 (BCL2 like 13)
- MCTS1 (MCTS1 re-initiation and release factor)
- SCUBE1 (signal peptide, CUB domain and EGF like domain containing 1)
- H3C12 (H3 clustered histone 12)

Weak evidence from PAR-CLIP, PMID 23592263 (17):
- ASAH2 (N-acylsphingosine amidohydrolase 2)
- ASCL2 (achaete-scute family bHLH transcription factor 2)
- C8orf58 (chromosome 8 open reading frame 58)
- CBX4 (chromobox 4)
- CCDC6 (coiled-coil domain containing 6)
- DDX39B (DExD-box helicase 39B)
- ERGIC2 (ERGIC and golgi 2)
- M6PR (mannose-6-phosphate receptor, cation dependent)
- MAFK (MAF bZIP transcription factor K)
- MELTF (melanotransferrin)
- MINK1 (misshapen like kinase 1)
- PKNOX2 (PBX/knotted 1 homeobox 2)
- PLAGL2 (PLAG1 like zinc finger 2)
- PSMF1 (proteasome inhibitor subunit 1)
- SREBF1 (sterol regulatory element binding transcription factor 1)
- YPEL2 (yippee like 2)
- YWHAZ (tyrosine 3-monooxygenase/tryptophan 5-monooxygenase activation protein zeta)

Weak evidence from PAR-CLIP, PMID 24398324 (2):
- HSPB8 (heat shock protein family B (small) member 8)
- VAV3 (vav guanine nucleotide exchange factor 3)

Weak evidence from PAR-CLIP, PMID 26701625 (15):
BCAP31 CHERP CSK FGF19 FMNL3 GATA2 KLHL21 KMT2A PHACTR4 PIP4K2C PPP1R18 REXO1 SATB2 TMEM201 XPO4

Weak evidence from PAR-CLIP, PMID 27292025 (5):
NDUFAF3, ZDHHC9, BMP8A, PRPS1, ISY1
